Syngr3 (MGI:MGI:1341881)
Organism: Mus musculus
Type: Gene Ontology causal activity model

Annotated activities:
- Syngr3 has SH2 domain binding [direct assay: PMID 18706977]
- Syngr3 has protein binding; input Syp [physical interaction: PMID 18706977]
Other statements:
- Syngr3 (located in synapse (part of main olfactory bulb external plexiform layer)) [direct assay: PMID 18706977]
- Syngr3 (located in synapse (part of main olfactory bulb internal plexiform layer)) [direct assay: PMID 18706977]
- Syngr3 (located in synapse (part of retina)) [direct assay: PMID 18706977]